MNXR139353: 2-hydroxy-5-methyl-cis,cis-muconic semialdehyde formylhydrolase

Reaction: 2 H(+) (MNXM1) + formate (MNXM39) + trans-2-oxohex-4-enoate (MNXM727306) = 2-hydroxy-5-methyl-cis,cis-muconic semialdehyde (MNXM2927) + H2O (WATER)
Mass and charge balanced.
Compounds:
- H(+) (MNXM1; mnx:PROTON), H, charge 1, SMILES [H+]
- formate (MNXM39; chebi:15740), CHO2, charge -1, SMILES [H]C(=O)[O-]
- trans-2-oxohex-4-enoate (MNXM727306; chebi:19751), C6H7O3, charge -1, SMILES C/C=C/CC(=O)C(=O)[O-]
- 2-hydroxy-5-methyl-cis,cis-muconic semialdehyde (MNXM2927; chebi:28027), C7H8O4, charge 0, SMILES C/C(C=O)=C/C=C(/O)C(=O)O
- H2O (WATER; mnx:WATER), H2O, charge 0, SMILES [H]O[H]
EC numbers: 3.7.1.9 (2-hydroxymuconate-6-semialdehyde hydrolase)

The same reaction in each source database:
- KEGG R05296 (2-hydroxy-5-methyl-cis,cis-muconic semialdehyde formylhydrolase): 2-Hydroxy-5-methyl-cis,cis-muconic semialdehyde + H2O <=> Formate + (4E)-2-Oxohexenoic acid
- ModelSEED rxn03608 (2-Hydroxy-5-methyl-cis,cis-muconic semialdehyde formylhydrolase; R05296): H2O + 2-Hydroxy-5-methyl-cis,cis-muconic semialdehyde = Formate + H+ + 2-Oxohex-trans-4-enoate
